MNXR189377: Taxa-4,11-diene,hydrogen-donor:oxygen oxidoreductase (5alpha-hydroxylating)

Reaction: AH2 + taxa-4(5),11(12)-diene + O2 = taxa-4(20),11-dien-5alpha-ol + A + H2O
Not balanced or not checked.
Compounds:
- AH2 (MNXM1102421; seedM:cpd11610)
- taxa-4(5),11(12)-diene (MNXM1780; chebi:30037), C20H32, charge 0, SMILES CC1=CCC[C@@]2(C)CCC3=C(C)CC[C@@H](C[C@H]12)C3(C)C
- O2 (MNXM735438; chebi:15379), O2, charge 0, SMILES O=O
- taxa-4(20),11-dien-5alpha-ol (MNXM1295; chebi:30038), C20H32O, charge 0, SMILES C=C1[C@H]2C[C@@H]3CCC(C)=C(CC[C@]2(C)CC[C@@H]1O)C3(C)C
- A (MNXM35; chebi:13193), H4*, charge 0, SMILES [H][*]([H])([H])[H]
- H2O (WATER; mnx:WATER), H2O, charge 0, SMILES [H]O[H]
EC numbers: 1.14.99.37 (Transferred entry: 1.14.14.176)

The same reaction in each source database:
- ModelSEED rxn07097 (Taxa-4,11-diene,hydrogen-donor:oxygen oxidoreductase (5alpha-hydroxylating); (5alpha-hydroxylating); R06306; Taxa-4,11-diene,hydrogen-donor:oxygen oxidoreductase): O2 + Taxa-4,11-diene + AH2 = H2O + Taxa-4(20),11(12)-dien-5alpha-ol + A
